Organism: Homo sapiens

Regulation collected from pathway and interaction resources:
1. CDK1 (Cyclin-dependent kinase 1) activates [this gene product] [HPRD, NetworKIN, PhosphoPoint, PhosphoSite, REACH, SIGNOR, Sparser, iPTMnet, phosphoELM; PMID 15014043, 17570479, 15203004, 17855385, 18568422, 34356619]
2. RANBP1 (Ran-specific GTPase-activating protein) inhibits [this gene product] [HINT, HPRD, Wang; PMID 33961781, 35271311, 7616957]
3. RANBP3 (Ran-binding protein 3) activates [this gene product] [HINT, HPRD, Lit-BM-17, SPIKE, Wang; PMID 11932251, 9637251, 16189514]
4. XPO1 (Exportin-1) activates [this gene product] [HINT, HPRD, SPIKE, Wang; PMID 11932251, 35271311, 17145710]
5. CSNK1A1 (Casein kinase I isoform alpha) acts on [this gene product] [HPRD, PhosphoPoint, SPIKE; PMID 12062430]
6. STK3 (Serine/threonine-protein kinase 3) activates [this gene product] [SIGNOR, iPTMnet; PMID 19559616]
7. Signalling regulators without a cited paper, each activates [this gene product]: DYRK2, MAPK6, MAX, MYC [Wang]
8. MYC (Myc proto-oncogene protein) induces transcription of [this gene product] [DoRothEA-A, ExTRI, HTRI, HTRIdb, ReMap, RegNetwork, TFactS, TRED, TRRUST, DoRothEA confidence A; PMID 12695333, 14519204, 9178906, 9792927]
9. AR (Androgen receptor) regulates transcription of [this gene product] [HTRIdb; PMID 20610535]
10. E2F1 (Transcription factor E2F1) regulates transcription of [this gene product] [PAZAR, ReMap, DoRothEA confidence B; PMID 21310950]
11. ESR2 (Estrogen receptor beta) regulates transcription of [this gene product] [PAZAR; PMID 21235772]
12. MYCN (N-myc proto-oncogene protein) induces transcription of [this gene product] [ExTRI, NTNU.Curated; PMID 9792927]
13. TRIM28 (Transcription intermediary factor 1-beta) regulates transcription of [this gene product] [ENCODE-proximal, PAZAR; PMID 17542650]
14. Phosphorylation at Ser2 by CDK1 [HPRD, KEA, PhosphoSite, SIGNOR; PMID 15014043]; STK3 [SIGNOR; PMID 19559616]
15. Phosphorylation at Ser11 by CDK1 [HPRD, KEA, PhosphoSite, REACH, SIGNOR, Sparser, phosphoELM; PMID 17570479, 15014043]; STK3 [SIGNOR; PMID 19559616]
16. Phosphorylation at Thr274 by CDK1 [PhosphoSite, SIGNOR; PMID 15014043]
17. Phosphorylation at Thr305 by CDK1 [PhosphoSite]
18. Phosphorylation at Ser387 by CDK1 [PhosphoSite, SIGNOR; PMID 15014043]
19. Phosphorylation at Ser418 by CDK1 [PhosphoSite]
20. Binding partners, no direction known: H2AC18 [HPRD, SPIKE; PMID 11375490, 16189514]; H2BC21 [HINT, HPRD; PMID 20347844, 35271311, 11375490]; KPNA3 [BioGRID, HINT, HPRD, SPIKE; PMID 10744690, 33961781, 16713569]; NTMT1 [DIP, HINT; PMID 20668449, 26543161]; PTMA [HPRD, SPIKE; PMID 11310559, 16189514]; [this gene product] [HINT, HPRD; PMID 11336674, 29042532, 9510255]

Intercellular roles and location: intracellular

Target: RCC1
Identifier: P18754
Protein name: Regulator of chromosome condensation